L-isoleucine biosynthesis in Albidiferax ferrireducens (strain ATCC BAA-621 / DSM 15236 / T118) (Rhodoferax ferrireducens)

Class: Amino-acid biosynthesis

Sub-pathway: L-isoleucine from 2-oxobutanoate
Step 2 of 4: Ketol-acid reductoisomerase (NADP(+)), gene ilvC (Rfer_3324), UniProt Q21T70, EC 1.1.1.86
  (2R)-2,3-dihydroxy-3-methylbutanoate + NADP(+) = (2S)-2-acetolactate + NADPH + H(+) [RHEA:22068]
  (2R,3R)-2,3-dihydroxy-3-methylpentanoate + NADP(+) = (S)-2-ethyl-2-hydroxy-3-oxobutanoate + NADPH + H(+) [RHEA:13493]
  Cofactors: Mg(2+)
  Function: Involved in the biosynthesis of branched-chain amino acids (BCAA). Catalyzes an alkyl-migration followed by a ketol-acid reduction of (S)-2-acetolactate (S2AL) to yield (R)-2,3-dihydroxy-isovalerate. In the isomerase reaction, S2AL is rearranged via a Mg-dependent methyl migration to produce 3-hydroxy-3-methyl-2-ketobutyrate (HMKB). In the reductase reaction, this 2-ketoacid undergoes a metal-dependent reduction by NADPH to yield (R)-2,3-dihydroxy-isovalerate.
  Evidence for the pathway: by sequence model
Step 3 of 4: Dihydroxy-acid dehydratase, gene ilvD (Rfer_1921), UniProt Q21X56, EC 4.2.1.9
  (2R)-2,3-dihydroxy-3-methylbutanoate => 3-methyl-2-oxobutanoate + H2O [RHEA:24809]
  (2R,3R)-2,3-dihydroxy-3-methylpentanoate => (S)-3-methyl-2-oxopentanoate + H2O [RHEA:27694]
  Cofactors: [2Fe-2S] cluster, Mg(2+)
  Evidence for the pathway: by sequence model
